Pathway figure: Signaling Network in Solid-pseudopapillary neoplasm of the pancreas (SPN)
Paper: Sex hormone receptor signaling networks drive pancreatic solid-pseudopapillary neoplasm pathogenesis and therapy. Yayu Huang, et al. Discov Oncol. 2025 Dec;16(NA). PMC12748345, F3
Text mining of the figure suggests these Homo sapiens genes: CDH1, LRP6, LRP5, SHH, GPR161, CTNNB1, APC, SMO, KIF7, SUFU, CDKN1A, CCND3, NRARP, CCND1, CCND2

Caption: Signaling Network in Solid-pseudopapillary neoplasm of the pancreas (SPN). This schematic illustrates the interplay of key signaling pathways dysregulated in SPN, highlighting the central role of Wnt/β-catenin pathway activation. The network includes nuclear receptor (AR, ER), NOTCH, and Hedgehog pathways, showing key molecules and potential cross-talk. (See Supplementary Data for detailed pathway description). Key to Symbols: Solid Black Arrows: Direct molecular interactions or sequential steps. Green Arrows: Activation or increased gene transcription. Red Blunt-Ended Lines: Inhibition or decreased expression. (+): Promotion. (-): Inhibition. Dashed Arrows: Translocation (e.g., NICD, β-cat to nucleus) or indirect regulation. “P” in Green Circles: Phosphorylation. “Ub” Symbol: Ubiquitination. Scissors Symbol: Proteolytic cleavage (e.g., NOTCH, GLI processing)
